superpathway of menaquinol-6 biosynthesis

Source: MetaCyc pathway diagram

Identifier: PWY-5850

Processes:
1. chorismate <=> isochorismate
   catalysed by: salicylate synthase; MenF (needs or is activated by Mg2+) (inhibited by L-dithiothreitol, 2-mercaptoethanol, N-ethylmaleimide); isochorismate synthase [chloroplast]; MenF; VibC; DhbC; EntC; PchA; isochorismate synthase
2. H+ + isochorismate + 2-oxoglutarate => CO2 + 2-succinyl-5-enolpyruvoyl-6-hydroxy-3-cyclohexene-1-carboxylate
   catalysed by: 2-succinyl-5-enolpyruvyl-6-hydroxy-3-cyclohexene-1-carboxylate synthase; MenD (needs or is activated by thiamine diphosphate, Mn2+, Mg2+) (inhibited by tetrahydrothiamine diphosphate); MenD; AT1G68890 [chloroplast]
3. 2-succinyl-5-enolpyruvoyl-6-hydroxy-3-cyclohexene-1-carboxylate => pyruvate + (1R,6R)-6-hydroxy-2-succinylcyclohexa-2,4-diene-1-carboxylate
   catalysed by: AT1G68890 [chloroplast]; MenH
4. (1R,6R)-6-hydroxy-2-succinylcyclohexa-2,4-diene-1-carboxylate => H2O + 2-succinylbenzoate
   catalysed by: O-succinylbenzoate synthase; MenC; AT1G68890 [chloroplast]
5. 2-succinylbenzoate + ATP + coenzyme A => 4-(2'-carboxyphenyl)-4-oxobutyryl-CoA + diphosphate + AMP
   catalysed by: MenE; O-succinylbenzoate-CoA ligase; MenE (needs or is activated by Mg2+) (inhibited by diethylpyrocarbonate, Hg2+, Fe2+)
6. 4-(2'-carboxyphenyl)-4-oxobutyryl-CoA + H+ => 1,4-dihydroxy-2-naphthoyl-CoA + H2O
   catalysed by: MenB; MenB (needs or is activated by hydrogencarbonate) (inhibited by 1,4-dihydroxy-2-naphthoyl-CoA, nitrate)
7. 1,4-dihydroxy-2-naphthoyl-CoA + H2O => H+ + coenzyme A + 2-carboxy-1,4-naphthoquinol
   catalysed by: DHNA-CoA thioesterase [peroxisome]; 1,4-dihydroxy-2-naphthoyl-CoA hydrolase; AT1G68890 [chloroplast]; MenI
8. 3 IPP + (2E,6E)-farnesyl diphosphate => 3 diphosphate + all-trans-hexaprenyl diphosphate
   catalysed by: hexaprenyl-diphosphate synthase; hexaprenyl diphosphate synthase (hexaprenyl diphosphate synthase component B, hexaprenyl diphosphate synthase component A); hexaprenyl diphosphate synthase
9. H+ + all-trans-hexaprenyl diphosphate + 2-carboxy-1,4-naphthoquinol => CO2 + diphosphate + demethylmenaquinol-6
10. SAM + demethylmenaquinol-6 => H+ + menaquinol-6 + SAH
   catalysed by: UbiE
